Cd79b: innate immunity interactions
Curated in InnateDB. Organism: Mus musculus.

- Edf1 interacts with Cd79b (physical association; Cd79b dna). chromatin immunoprecipitation assay, pro-B cell, PMID 20543837